Organism: Bos taurus
Type: enzyme
General function: Involved in calcium-dependent protein binding

## Associated metabolites
D-Glutamic acid

Protein: Ceroid-lipofuscinosis, neuronal 3 (gene CLN3, UniProt Q17QK0, BMDBP02553)